Thyroxine (T4) in serum, Decreased leads to Occurrence, Cytoplasmic vacuolization (Renal tubule)
Key event relationship 2473, AOP-Wiki
Upstream event: Thyroxine (T4) in serum, Decreased
Downstream event: Occurrence, Cytoplasmic vacuolization (Renal tubule)

Taxa (evidence): Sprague-Dawley, human

Part of:
- Kidney dysfunction by decreased thyroid hormone (AOP 128)